Pathway: N(7)-methylguanine-tRNA biosynthesis
Organism: Bacteroides thetaiotaomicron (strain ATCC 29148 / DSM 2079 / JCM 5827 / CCUG 10774 / NCTC 10582 / VPI-5482 / E50)

Class: tRNA modification

Member: tRNA (guanine-N(7)-)-methyltransferase, gene trmB (BT_3894), UniProt Q8A0X7, EC 2.1.1.33
  guanosine(46) in tRNA + S-adenosyl-L-methionine = N(7)-methylguanosine(46) in tRNA + S-adenosyl-L-homocysteine [RHEA:42708]
  Evidence for the pathway: by sequence model
